MNXR100169: Chondroitin glucuronyltransferase II, Golgi apparatus

Reaction: Chondroitin sulfate E (GalNAc4,6diS-GlcA), precursor 3 (MNXM10958) + UDP (MNXM1102128) = UDP-alpha-D-glucuronate (MNXM1104890) + Chondroitin sulfate E (GalNAc4,6diS-GlcA), precursor 2 (MNXM8414)
Not balanced or not checked.
Compounds:
- Chondroitin sulfate E (GalNAc4,6diS-GlcA), precursor 3 (MNXM10958; biggM:cs_e_pre3)
- UDP (MNXM1102128; chebi:58223), C9H11N2O12P2, charge -3, SMILES O=C1C=CN([C@@H]2O[C@H](COP(=O)([O-])OP(=O)([O-])[O-])[C@@H](O)[C@H]2O)C(=O)N1
- UDP-alpha-D-glucuronate (MNXM1104890; chebi:58052), C15H19N2O18P2, charge -3, SMILES O=C1C=CN([C@@H]2O[C@H](COP(=O)([O-])OP(=O)([O-])O[C@H]3O[C@H](C(=O)[O-])[C@@H](O)[C@H](O)[C@H]3O)[C@@H](O)[C@H]2O)C(=O)N1
- Chondroitin sulfate E (GalNAc4,6diS-GlcA), precursor 2 (MNXM8414; biggM:cs_e_pre2)

The same reaction in each source database:
- BiGG GLCAT5g (Chondroitin glucuronyltransferase II, Golgi apparatus): H+ + Chondroitin sulfate E (GalNAc4,6diS-GlcA), precursor 3 + UDP C9H11N2O12P2 = Chondroitin sulfate E (GalNAc4,6diS-GlcA), precursor 2 + UDP-D-glucuronate
